nicotine degradation IV

Organisms with evidence: Homo sapiens, Pseudomonas putida S16, Pseudomonas sp. HZN6
Source: MetaCyc
The source copy stores no step order; order and directions below are inferred from shared metabolites.

Identifier: PWY66-201
Pathway class: Nicotine Degradation
Linked pathways: cotinine -> nicotine degradation V
Expected taxonomic range: Mammalia

Steps:
1. (S)-nicotine + H2O + an oxidized unknown electron carrier => a reduced unknown electron carrier + nornicotine + formaldehyde (RXN66-101)
   no enzyme is linked to this step in the database
2. nornicotine + H2O + 2 oxidized unknown electron carrier => norcotinine + 2 reduced unknown electron carrier + H+ (RXN66-103)
   no enzyme is linked to this step in the database
3. norcotinine => 4-oxo-4-(3-pyridyl)-butanamide (RXN66-104)
   no enzyme is linked to this step in the database
4. 4-oxo-4-(3-pyridyl)-butanamide => 4-oxo-4-(3-pyridyl)-butanoate (RXN66-105)
   no enzyme is linked to this step in the database
5. (S)-nicotine + a reduced [NADPH-hemoprotein reductase] + oxygen => 2'-hydroxynicotine + an oxidized [NADPH-hemoprotein reductase] + H2O (EC 1.14.14.1; RXN66-146)
   enzyme: nicotine hydroxylase [Homo sapiens], encoded by CYP2A6 (P11509); located in endoplasmic reticulum membrane
6. 2'-hydroxynicotine => pseudooxynicotine (RXN66-147)
   no enzyme is linked to this step in the database
7. pseudooxynicotine + oxygen + H2O => 4-oxo-4-(pyridin-3-yl)butanal + methylamine + hydrogen peroxide (EC 1.4.3.24; RXN-13088)
   enzyme: pseudooxynicotine oxidase [Pseudomonas putida], encoded by nicA1 (PPS_0381); cofactors: FMN; activated by Ca2+, Co2+; inhibited by Cu2+, Hg2+, Ag+
   enzyme: pesudooxynicotine oxidase, gene not recorded (protein pesudooxynicotine oxidase monomer); cofactors: FAD; inhibited by Co2+, Ag+, Hg2+, Cu2+
   enzyme: pesudooxynicotine oxidase [Pseudomonas sp. HZN6], encoded by pao
8. 4-oxo-4-(pyridin-3-yl)butanal + H2O + NADP+ => 4-oxo-4-(3-pyridyl)-butanoate + NADPH + 2 H+ (EC 1.2.1.83; RXN-13089)
   enzyme: 3-succinoylsemialdehyde-pyridine dehydrogenase, gene not recorded (protein 3-succinoylsemialdehyde-pyridine dehydrogenase monomer)
   enzyme: 3-succinoylsemialdehyde-pyridine dehydrogenase [Pseudomonas putida], encoded by nicA1 (PPS_0381); cofactors: FMN; activated by Co2+, Ca2+; inhibited by Hg2+, Ag+, Cu2+
   enzyme: 3-succinoylsemialdehyde-pyridine dehydrogenase [Pseudomonas sp. HZN6], encoded by sap
9. 4-oxo-4-(3-pyridyl)-butanoate + a reduced unknown electron carrier => 4-hydroxy-4-(3-pyridyl)-butanoate + an oxidized unknown electron carrier (EC 1.1.-.-; RXN66-141)
   no enzyme is linked to this step in the database
   follows step 4
10. 4-hydroxy-4-(3-pyridyl)-butanoate => 4-(3-pyridyl)-3-butenoate (RXN66-142)
   no enzyme is linked to this step in the database
11. 4-(3-pyridyl)-3-butenoate + a reduced unknown electron carrier => 4-(3-pyridyl)-butanoate + an oxidized unknown electron carrier (EC 1.1.-.-; RXN66-144)
   no enzyme is linked to this step in the database
12. 4-(3-pyridyl)-butanoate => 3-pyridylacetate (RXN66-145)
   no enzyme is linked to this step in the database
13. (S)-nicotine + a reduced [NADPH-hemoprotein reductase] + oxygen => nicotine-Δ1'5'-iminium ion + an oxidized [NADPH-hemoprotein reductase] + 2 H2O (EC 1.14.19.-; RXN66-61)
   enzyme: nicotine,NADPH:oxygen oxidoreductase [Homo sapiens], encoded by CYP2A6 (P11509); inhibited by coumarin; located in endoplasmic reticulum membrane
14. nicotine-Δ1'5'-iminium ion + oxygen + H2O => H+ + cotinine + hydrogen peroxide (EC 1.2.3.-; RXN66-62)
   enzyme: nicotine imine oxidase [Homo sapiens], encoded by AOX1 (Q06278); inhibited by raloxifene (uncompetitive)
15. (S)-nicotine + NADPH + oxygen => trans-(S)-nicotine N1'-oxide + NADP+ + H2O (EC 1.14.13.8; RXN66-81)
   enzyme: nicotine monooxygenase [Homo sapiens], encoded by FMO3 (P31513)
16. UDP-α-D-glucuronate + (S)-nicotine => nicotine-glucuronide + UDP (EC 2.4.1.17; RXN66-83)
   enzyme: nicotine glucuronosyltransferase [Homo sapiens], encoded by UGT1A4 (P22310); cofactors: UDP-α-D-glucuronate

Genes (7): CYP2A6, nicA1, pao, sap, AOX1, FMO3, UGT1A4
